Curated chemical-gene interactions, Comparative Toxicogenomics Database
Organism: Rattus norvegicus

Interactions in context:
- the compound inhibits the reaction [SLC47A1 protein affects the uptake of Paraquat] (PMID 17495125)

Effects on cell and tissue processes:
- the compound results in decreased choline transport, in Brain, Microvessels, Endothelial Cells, Cell Line (PMID 11406107)
- [the compound results in decreased choline transport] which results in decreased uptake of Choline, in Brain, Microvessels, Endothelial Cells, Cell Line (PMID 11406107)

Compound: tetramethylammonium (MeSH C027917)
